Compound: Fluoroacetamide
KEGG compound C18675

Properties:
  Formula: C2H4FNO
  Exact mass: 77.0277
  Mol weight: 77.06

Classification:
  Pesticides > Pesticides > Rodenticides > Organofluorine rodenticides

Cross-references:
  CAS: 640-19-7
  PubChem: 124489349
  PDB-CCD: FTM[PDBj]
